A KEGG ortholog group

## Functional classification
* KEGG Orthology (KO) > Brite Hierarchies > Protein families: signaling and cellular processes > Cilium and associated proteins
* KEGG Orthology (KO) > Brite Hierarchies > Protein families: signaling and cellular processes > Ion channels
* Cilium and associated proteins > Motile cilia and associated proteins > Sperm associated proteins
* Ion channels > Voltage-gated cation channels > Calcium channel, sperm-associated (CatSper)

The ortholog described above: cation channel sperm-associated protein subunit delta
KEGG ortholog K16895
Symbol: CATSPERD

## Genes in model organisms
* Homo sapiens (human): CATSPERD
* Mus musculus (house mouse): Catsperd
* Rattus norvegicus (rat): Catsperd

## Cross-references
* TC: 1.A.1.19.1 1.A.1.19.3

## References
* Chung JJ et al. A novel gene required for male fertility and functional CATSPER channel formation in spermatozoa. Nat Commun 2:153 (2011) PMID:21224844
